Pathway: 2-deoxy-D-ribose 1-phosphate degradation
Organism: Mycoplasmopsis synoviae (strain 53) (Mycoplasma synoviae)

Class: Carbohydrate degradation

Sub-pathway: D-glyceraldehyde 3-phosphate and acetaldehyde from 2-deoxy-alpha-D-ribose 1-phosphate
Step 2 of 2: Deoxyribose-phosphate aldolase, gene deoC (MS53_0445), UniProt Q4A5W6, EC 4.1.2.4
  2-deoxy-D-ribose 5-phosphate = D-glyceraldehyde 3-phosphate + acetaldehyde [RHEA:12821]
  Location: Cytoplasm
  Evidence for the pathway: by sequence model
